Glycolysis (SMP0000859, PW000839)

Organism: Arabidopsis thaliana
Category: Metabolite Pathway / Metabolic

Summary
Glycolysis is a metabolic pathway with sequence of ten reactions involving ten intermediate compounds that converts glucose to pyruvate. Glycolysis release free energy for forming high energy compound such as ATP and NADH. Glycolysis is consisted of two phases, which one of them is chemical priming phase and second phase is energy-yielding phase. As the starting compound of chemical priming phase, D-glucose can be obtained from galactose metabolism or imported by monosaccharide-sensing protein 1 from outside of cell. D-Glucose is catalyzed by probable hexokinase-like 2 protein to form glucose 6-phosphate which is powered by ATP. Glucose 6-phosphate transformed to fructose 6-phosphate by glucose-6-phosphate isomerase, which the later compound will be converted to fructose 1,6-bisphosphate, which is the last reaction of chemical priming phase by 6-phosphofructokinase with cofactor magnesium, and it is also powered by ATP. Before entering the second phase, aldolase catalyzing the hydrolysis of F1,6BP into dihydroxyacetone phosphate and glyceraldehyde 3-phosphate. Dihydroxyacetone phosphate and glyceraldehyde 3-phosphate can convert to each other bidirectionally by facilitation of triosephosphate isomerase. The second phase of glycolysis is yielding-energy phase that produce ATP and NADH. At the first step, D-glyceraldehyde 3-phosphate is catalyzed to glyceric acid 1,3-biphosphate by glyceraldehyde-3-phosphate dehydrogenase with NAD, which also generate NADH. ATP is generated through the reaction that convert glyceric acid 1,3-biphosphate to 3-phosphoglyceric acid. Phosphoglycerate mutase 2 catalyze 3-phosphoglyceric acid to 2-Phospho-D-glyceric acid, and alpha-enolase with cofactor magnesium catalyzes 2-Phospho-D-glyceric acid to phosphoenolpyruvic acid. Eventually, plastidial pyruvate kinase 4 converts phosphoenolpyruvic acid to pyruvate with cofactor magnesium and potassium and ADP. Pyruvate will undergo pyruvate metabolism, tyrosine metabolism and pantothenate and CoA biosynthesis.

Proteins
Probable fructose-bisphosphate aldolase 1, chloroplastic (FBA1, Q9SJU4); Triosephosphate isomerase, cytosolic (CTIMC, P48491); Glyceraldehyde-3-phosphate dehydrogenase GAPB, chloroplastic (GAPB, P25857); Monosaccharide-sensing protein 1 (TMT1, Q96290); Probable hexokinase-like 2 protein (HKL3, Q9T071); Plastidial pyruvate kinase 4, chloroplastic (AT3G49160, Q9M3B6)

Metabolites
2,3-Diphosphoglyceric acid; 2-Phospho-D-glyceric acid; 3-Phosphoglyceric acid; Adenosine diphosphate; Adenosine triphosphate; D-Glucose; D-Glyceraldehyde 3-phosphate; Dihydroxyacetone phosphate; Fructose 1,6-bisphosphate; Fructose 6-phosphate; Glucose 1-phosphate; Glucose 6-phosphate; Glyceric acid 1,3-biphosphate; NAD; NADH; Phosphate; Phosphoenolpyruvic acid; Phosphoric acid; Pyruvic acid; Water; α-D-Glucose; β-D-Glucose; β-D-Glucose 6-phosphate

Reactions
1. Adenosine triphosphate + Pyruvic acid <=> Adenosine diphosphate + Phosphoenolpyruvic acid; catalyst: Pyruvate kinase PKLR (AT3G49160); EC 2.7.1.40; in Cytosol
2. Glucose 1-phosphate + Water => Phosphate + D-Glucose; EC 3.1.3.9; in Cytosol
3. Transport: D-Glucose [Cytosol] => D-Glucose; transporter: Monosaccharide-sensing protein 1 (TMT1)
4. Adenosine triphosphate + D-Glucose => Glucose 6-phosphate + Adenosine diphosphate; catalyst: Probable hexokinase-like 2 protein (HKL3); EC 2.7.1.1; in Cytosol
5. α-D-Glucose <=> β-D-Glucose; EC 5.1.3.3; in Cytosol
6. Adenosine triphosphate + β-D-Glucose => Adenosine diphosphate + β-D-Glucose 6-phosphate; catalyst: Probable hexokinase-like 2 protein (HKL3); EC 2.7.1.1; in Cytosol
7. β-D-Glucose 6-phosphate <=> Fructose 6-phosphate; catalyst: Glucose-6-phosphate isomerase; EC 5.3.1.9; in Cytosol
8. Adenosine triphosphate + Fructose 6-phosphate => Adenosine diphosphate + Fructose 1,6-bisphosphate; EC 2.7.1.11; in Cytosol
9. Fructose 1,6-bisphosphate => Dihydroxyacetone phosphate + D-Glyceraldehyde 3-phosphate; catalyst: Fructose-bisphosphate aldolase A (FBA1); EC 4.1.2.13; in Cytosol
10. Dihydroxyacetone phosphate <=> D-Glyceraldehyde 3-phosphate; catalyst: Triosephosphate isomerase (CTIMC); EC 5.3.1.1; in Cytosol
11. NAD + Phosphoric acid + D-Glyceraldehyde 3-phosphate <=> NADH + Glyceric acid 1,3-biphosphate; catalyst: Glyceraldehyde-3-phosphate dehydrogenase (GAPB); in Cytosol
12. Adenosine diphosphate + Glyceric acid 1,3-biphosphate => Adenosine triphosphate + 3-Phosphoglyceric acid; in Cytosol
13. 3-Phosphoglyceric acid <=> 2-Phospho-D-glyceric acid; in Cytosol
14. 2-Phospho-D-glyceric acid <=> Phosphoenolpyruvic acid + Water; EC 4.2.1.11; in Cytosol
15. Glyceric acid 1,3-biphosphate <=> 2,3-Diphosphoglyceric acid; catalyst: Bisphosphoglycerate mutase; in Cytosol
16. 2,3-Diphosphoglyceric acid + Water <=> Phosphate + 3-Phosphoglyceric acid; catalyst: Bisphosphoglycerate mutase; in Cytosol
17. 2,3-Diphosphoglyceric acid + Water <=> Phosphate + 3-Phosphoglyceric acid; in Cytosol
18. Fructose 6-phosphate <=> Glucose 6-phosphate; catalyst: Glucose-6-phosphate isomerase; EC 5.3.1.9; in Cytosol
19. Adenosine triphosphate + α-D-Glucose => Glucose 6-phosphate + Adenosine diphosphate; catalyst: Probable hexokinase-like 2 protein (HKL3); EC 2.7.1.1; in Cytosol

Linked pathways
Thiamine Metabolism (SMP0000076) via D-Glyceraldehyde 3-phosphate, Phosphoenolpyruvic acid; Pentose Phosphate Pathway (SMP0000031) via Glucose 1-phosphate, D-Glyceraldehyde 3-phosphate; Glycerolipid Metabolism (SMP0000039) via D-Glyceraldehyde 3-phosphate, 3-Phosphoglyceric acid; Galactose Metabolism (SMP0000043) via D-Glyceraldehyde 3-phosphate, D-Glucose; Starch and Sucrose Metabolism (SMP0000058) via Glucose 1-phosphate; Fructose and Mannose Degradation (SMP0000064) via D-Glyceraldehyde 3-phosphate, Fructose 6-phosphate; Pyruvate Metabolism (SMP0000060) via Pyruvic acid; Tyrosine Metabolism (SMP0000006) via Pyruvic acid; Nucleotide Sugars Metabolism (SMP0000010) via Glucose 1-phosphate; Pantothenate and CoA Biosynthesis (SMP0000027) via Pyruvic acid

References
PMID 17557808, PMID 17892448, PMID 10617198, PMID 27862469, PMID 10617197